Protein: FGFR2 (fibroblast growth factor receptor 2)
Organism: Homo sapiens
Source: PhosphoSitePlus regulatory sites
Protein type: EC 2.7.10.1; KINASE; Kinase, protein; Membrane protein, integral; Oncoprotein; Protein kinase, TK; Protein kinase, tyrosine (receptor)
UniProt: P21802

Modified sites with a known effect (6):
- Y655 phosphorylation: RDINNIDyYKKTTNG | domain PK_Tyr_Ser-Thr | function: molecular association, regulation; intracellular localization | protein binding: CD44 (induced) | note: colocalization with CD44 | PMID 27107424
- Y656 phosphorylation: DINNIDYyKKTTNGR | domain PK_Tyr_Ser-Thr | function: molecular association, regulation; intracellular localization | protein binding: CD44 (induced) | note: colocalization with CD44 | PMID 27107424
- Y657 phosphorylation: DINNIDYyKKTTNGR | domain PK_Tyr_Ser-Thr | function: molecular association, regulation | process: carcinogenesis, induced; cell growth, induced | protein binding: SHC1 (induced); SHP-2 (induced) | PMID 35231400; 35428876
- Y769 phosphorylation: TLTTNEEyLDLSQPL | function: molecular association, regulation; enzymatic activity, induced | process: cell growth, altered | protein binding: FRS2 (induced); PLCG1 (induced); SHC1 (induced); SHP-2 (induced) | PMID 15629145; 35231400
- S780 phosphorylation: SQPLEQYsPSYPDTR | function: phosphorylation | process: carcinogenesis, inhibited; cell motility, inhibited; signaling pathway regulation | note: inhibits tyrosine phosphorylation of FGFR2 and phosphorylatin of ERK1/2 and PLC, inhibits the Ras/MAPK pathway | PMID 31146385
- S782 phosphorylation: PLEQYSPsYPDTRSS | function: molecular association, regulation | process: cell cycle regulation; cell growth, altered | protein binding: 14-3-3 zeta (induced) | note: reguates cell survival in response to FGF2 | PMID 18332103
